superpathway of 5-aminoimidazole ribonucleotide biosynthesis

Organism: Escherichia coli K-12 MG1655
Source: EcoCyc 27.1

Identifier: PWY-6277
Pathway class: 5-Aminoimidazole Ribonucleotide Biosynthesis
Sub-pathways: 5-aminoimidazole ribonucleotide biosynthesis II; 5-aminoimidazole ribonucleotide biosynthesis I
Linked pathways: 5-amino-1-(5-phospho-β-D-ribosyl)imidazole -> superpathway of purine nucleotides de novo biosynthesis II -> superpathway of thiamine diphosphate biosynthesis I
Evidence: experimental
References: PMID 8501063

Steps:
[5-aminoimidazole ribonucleotide biosynthesis II]
1. 5-phospho-α-D-ribose 1-diphosphate + L-glutamine + H2O => 5-phospho-β-D-ribosylamine + diphosphate + L-glutamate (EC 2.4.2.14; PRPPAMIDOTRANS-RXN)
   enzyme: amidophosphoribosyltransferase, encoded by purF (b2312); cofactors: Mg2+; activated by GTP, GDP; inhibited by p-mercuribenzoate, 6-diazo-5-oxonorleucine, GMP (allosteric), ppGpp (competitive), feruloyl amide (competitive), GDP, AMP (competitive), IMP, iodoacetamide, L-2-amino-4-oxo-5-chloropentanoate, GMP (competitive), ppApp, ADP, XMP, AMP (allosteric); Km ammonia 8800 µM, 5-phospho-α-D-ribose 1-diphosphate 53 µM, L-glutamine 2100 µM, 5-phospho-α-D-ribose 1-diphosphate 67 µM, L-glutamine 1700 µM; evidence: experimental, PMID 372191, 7037784, 7683680, 8120039, 7532005, 7542237, 8663035, 10593947, 10713115, 26070680, 31695193, 30559427. Note: This reaction is composed of two half-reactions involving the hydrolysis of glutamine to produce glutamate and ammonia, and the amination of 5-phospho-α-D-ribose 1-diphosphate (PRPP) to produce 5-phospho-β-D-ribosyl-amine (PRA) and diphosphate.  The glutamine and ammonia-dependent activities are subject to end-product inhibiton by AMP and GMP. Inhibition was competitive with respect to PRPP, but only GMP showed cooperativity for PRPP binding. GMP was more effective as an inhibitor than AMP. When used in combination, AMP and GMP acted synergystically. The glutamine-dependent activity was oxygen-sensitive and was also inactivated by p-mercuribenzoate and iodoacetamide [PMID 372191].  The glutamine-dependent activity showed pH optima of 6.6-7.7 in phosphate buffer and 7.8-8.6 in Tris buffer. The pH optimum of 8.5 for the ammonia-dependent activity indicated that ammonia, rather than ammonium, is the substrate for PRA synthesis [PMID 372191].
2. ATP + 5-phospho-β-D-ribosylamine + glycine => H+ + ADP + phosphate + N1-(5-phospho-β-D-ribosyl)glycinamide (EC 6.3.4.13; GLYRIBONUCSYN-RXN)
   enzyme: phosphoribosylamine—glycine ligase, encoded by purD (b4005); inhibited by 5-phospho-β-D-ribosylamine (competitive), β-alanine (competitive), AMP-PCP (competitive); Km ADP 6.4 µM, phosphate 0.54 µM, N1-(5-phospho-β-D-ribosyl)glycinamide 30 µM, glycine 270 µM, 5-phospho-β-D-ribosylamine 70 µM, ATP 170 µM; evidence: experimental, PMID 2182115. Note: Enzyme activity was determined using coupled assays. In the forward direction pyruvate kinase and lactate dehydrogenase were used, and in the reverse direction hexokinase and glucose-6-phosphate dehydrogenase were used in the coupled assays. The enzyme was highly specific for glycine [PMID 2182115].  The Km values shown for ATP and ADP are for MgATP and MgADP, respectively [PMID 2182115].
3. N1-(5-phospho-β-D-ribosyl)glycinamide + formate + ATP => H+ + phosphate + N2-formyl-N1-(5-phospho-β-D-ribosyl)glycinamide + ADP (EC 6.3.1.21; GARTRANSFORMYL2-RXN)
   enzyme: phosphoribosylglycinamide formyltransferase 2, encoded by purT (b1849); cofactors: Co2+, Mn2+, Mg2+; Km formate 319 µM, N1-(5-phospho-β-D-ribosyl)glycinamide 10.1 µM; evidence: experimental, PMID 8117714. Note: The enzyme was specific for the β-isomer of 5-phospho-ribosyl-glycineamide. It was also specific for formate and ATP as formyl donor, and NTP, respectively. The kinetic parameters shown here were determined at pH 8.0 [PMID 8117714].  An equilibrium constant for the forward reaction of 2.0 +/- 0.35 x 10^6 at 25°C suggested low reversibility [PMID 8117714].  Co2+ and Mn2+ could substitute for Mg2+ [PMID 8117714].
4. ATP + N2-formyl-N1-(5-phospho-β-D-ribosyl)glycinamide + L-glutamine + H2O => H+ + ADP + phosphate + 2-(formamido)-N1-(5-phospho-β-D-ribosyl)acetamidine + L-glutamate (EC 6.3.5.3; FGAMSYN-RXN)
   enzyme: phosphoribosylformylglycinamide synthetase, encoded by purL (b2557); cofactors: Mg2+; evidence: experimental, PMID 2659070. Note: The enzyme can utilize ammonia in place of glutamine as nitrogen donor, similar to other amidotransferases. However the Km for ammonium chloride was 1.0 M at pH 8.0 and the Vmax was 2% of the Vmax for the glutamine reaction [PMID 2659070].  Glutamate was found to be a competitive inhibitor with respect to glutamine, and noncompetitive with 5'-phosphoribosyl-N-formylglycineamide (FGAR) and MgATP [PMID 2659070].
5. ATP + 2-(formamido)-N1-(5-phospho-β-D-ribosyl)acetamidine => H+ + ADP + phosphate + 5-amino-1-(5-phospho-β-D-ribosyl)imidazole (EC 6.3.3.1; AIRS-RXN)
   enzyme: phosphoribosylformylglycinamide cyclo-ligase, encoded by purM (b2499); cofactors: K+, Mg2+; inhibited by 5-amino-1-(5-phospho-β-D-ribosyl)imidazole, phosphate, ADP (competitive), ADP; Km ATP 73 µM, ATP 65 µM, 2-(formamido)-N1-(5-phospho-β-D-ribosyl)acetamidine 27 µM; evidence: experimental, PMID 3530323. Note: The Km for ATP shown here is for MgATP [PMID 3530323].
[5-aminoimidazole ribonucleotide biosynthesis I]
6. an N10-formyl-tetrahydrofolate + N1-(5-phospho-β-D-ribosyl)glycinamide <=> a tetrahydrofolate-glutamate + N2-formyl-N1-(5-phospho-β-D-ribosyl)glycinamide + H+ (EC 2.1.2.2; GART-RXN)
   enzyme: phosphoribosylglycinamide formyltransferase 1, encoded by purN (b2500); inhibited by N10-(bromoacetyl)-5,8-dideazafolate, β-thiogardideazafolate, N10-formyl-2,4-diaminodideazafolate; Km N1-(5-phospho-β-D-ribosyl)glycinamide 12.2 µM, an N10-formyl-tetrahydrofolate 84.8 µM; kcat N1-(5-phospho-β-D-ribosyl)glycinamide 133 /s; evidence: experimental, PMID 10433709, 2185839, 9628739. Note: The enzyme was assayed using either the natural cofactor, or N10-formyl-5,8-dideazafolate [PMID 2185839].  The kcat in the forward direction is substantially higher than in the reverse direction [PMID 9628739].
   follows step 2

Genes (6): purF, purD, purT, purL, purM, purN
